Reaction: NADH + H(+) + beta-D-ribofuranose = L-arabinitol + NAD(+)
Mass and charge balanced.
Compounds:
- NADH (MNXM10; chebi:57945), C21H27N7O14P2, charge -2, SMILES NC(=O)C1=CN([C@@H]2O[C@H](COP(=O)([O-])OP(=O)([O-])OC[C@H]3O[C@@H](N4C=NC5=C4N=CN=C5N)[C@H](O)[C@@H]3O)[C@@H](O)[C@H]2O)C=CC1
- H(+) (MNXM1; mnx:PROTON), H, charge 1, SMILES [H+]
- beta-D-ribofuranose (MNXM3548; chebi:47002), C5H10O5, charge 0, SMILES OC[C@H]1O[C@@H](O)[C@H](O)[C@@H]1O
- L-arabinitol (MNXM740330; chebi:18403), C5H12O5, charge 0, SMILES OC[C@H](O)C(O)[C@@H](O)CO
- NAD(+) (MNXM8; chebi:57540), C21H26N7O14P2, charge -1, SMILES NC(=O)C1=CC=C[N+]([C@@H]2O[C@H](COP(=O)([O-])OP(=O)([O-])OC[C@H]3O[C@@H](N4C=NC5=C4N=CN=C5N)[C@H](O)[C@@H]3O)[C@@H](O)[C@H]2O)=C1

The same reaction in each source database:
- ModelSEED: NAD + L-Lyxitol = NADH + H+ + beta-D-Ribofuranose

Names: Aldose reductase; ALDEHYDE-REDUCTASE-RXN.c.araexp.CPD0-1108_L-ARABITOL_NAD_NADH; Polyol dehydrogenase (NADP+); ALDEHYDE-REDUCTASE-RXN.d.araexp.CPD0-1108_L-ARABITOL_NAD_NADH; aldose reductase
EC numbers: 1.1.1.21 (aldose reductase)
Source identifiers: ModelSEED rxn37663, ModelSEED rxn37668
MetaNetX MNXR182434
